Pathway figure: Unravelling the role of HAS2, GREM1, and PTGS2 gene expression in cumulus cells: implications for human oocyte development competency - a systematic review and integrated bioinformatic analysis
Paper: Unravelling the role of HAS2, GREM1, and PTGS2 gene expression in cumulus cells: implications for human oocyte development competency - a systematic review and integrated bioinformatic analysis. Ahmad Mohd Faizal, et al. Front Endocrinol (Lausanne). 2024;15(NA). PMC10957552, F1
Automatic matches of the figure's words to Homo sapiens gene names (unchecked): PTGS2, HAS2, GREM1, GDF9, BMP15

Caption: The signaling pathway with genes of interest expression and oocytes quality
